Dnajb8 (MGI:MGI:1922801)
Organism: Mus musculus
Type: Gene Ontology causal activity model

Annotated activities:
- Dnajb8 acts causally upstream of or within protein folding [sequence orthology: GO_REF:0000008]
- Dnajb8 has protein folding chaperone [sequence orthology: GO_REF:0000008]